MNXR178330: RXN-9268.c

Reaction: 2'-Hydroxy caffeic acid (MNXM34227) = esculetin (MNXM8593)
Not balanced or not checked.

The same reaction in each source database:
- ModelSEED rxn28469 (RXN-9268.c): 2'-Hydroxy caffeic acid = Esculetin
